Relations of Homo sapiens CCDC13-AS2 in Comparative Toxicogenomics Database, through Pathway Commons

CCDC13-AS2 is affected by Lactic Acid [PMID 30851411]; N-Nitrosopyrrolidine [PMID 32234424]; O-methyleugenol [PMID 32234424]; benzo[a]pyrene [PMID 32234424]; sodium arsenite [PMID 29301061].